MNXR102739: PI45PLC 18 1 20 4

Reaction: 1D-myo-inositol 1,4,5-trisphosphate + Dag hs 18 1 20 4 = Pail45p hs 18 1 20 4 + H2O
Not balanced or not checked.
Compounds:
- 1D-myo-inositol 1,4,5-trisphosphate (MNXM1103971; chebi:203600), C6H9O15P3, charge -6, SMILES O=P([O-])([O-])O[C@@H]1[C@H](O)[C@H](O)[C@@H](OP(=O)([O-])[O-])[C@H](OP(=O)([O-])[O-])[C@H]1O
- Dag hs 18 1 20 4 (MNXM146138; biggM:dag_hs_18_1_20_4)
- Pail45p hs 18 1 20 4 (MNXM147564; biggM:pail45p_hs_18_1_20_4)
- H2O (WATER; mnx:WATER), H2O, charge 0, SMILES [H]O[H]

The same reaction in each source database:
- BiGG PI45PLC_18_1_20_4 (PI45PLC 18 1 20 4): H+ + 1D myo Inositol 1 4 5 trisphosphate C6H9O15P3 + Dag hs 18 1 20 4[c] = H2O H2O + Pail45p hs 18 1 20 4[c]
